Hypothesized biological cascade related to increased micronuclei frequencies in cells with a trisomy 21 imbalance
Trisomy 21-associated increases in chromosomal instability are unmasked by comparing isogenic trisomic/disomic leukocytes from people with mosaic Down syndrome. Kelly Rafferty, et al. PLoS One. 2021;16(7):e0254806. PMC8291705, F6

Micronuclei can arise from a variety of mechanisms, including (but not limited to) factors that arise during mitosis (top of figure) (Guo et al., 2019). Due to nuclear envelope (NE) pores/gaps or rupture, micronuclei can be perceived as “cytoplasmic” DNA, triggering the cGAS-cGAMP-STING pathway, which in turn leads to the production of interferons. This “mark” targets the cells for senescence, the latter of which also contribute to inflammation (via SASP), thereby perpetuating the CIN-inflammation cycle. The micronuclei, either directly via genetic imbalance, or indirectly via inflammation and/or senescence, can contribute to alterations in gene expression. In turn, these alterations could contribute to the acquisition of age-related health conditions in people with Down syndrome or mosaic Down syndrome, but this conjectured relationship is not yet proven (as indicated by the?). SAC = Spindle Assembly Checkpoint; NE = Nuclear Envelope; ROS = reactive oxidative stress; SASP = Senescence Associated Secretory Phenotype.
